arsenic detoxification (plants)

Organisms with evidence: Escherichia coli K-12, Saccharomyces cerevisiae, Chlamydomonas reinhardtii, Homo sapiens
Source: MetaCyc

Identifier: PWY-8259
Pathway class: Arsenic Compound Detoxification
Expected taxonomic range: Viridiplantae
Key reactions: phytochelatin synthase; cytoplasmic arsenate reductase

Reactions in order:
1. arsenate [out] + H+ [out] => H+ + arsenate (TRANS-RXN0-550)
   enzyme: arsenate:H+ symporter [Escherichia coli], encoded by pitB (b2987), pitA (b3493)
2. arsenate + glutathione + a reduced glutaredoxin + 2 H+ => arsenous acid + a [glutaredoxin]-glutathione dithiol + H2O (EC 1.20.4.1; RXN-982)
   enzyme: cytoplasmic arsenate reductase [Saccharomyces cerevisiae], encoded by ACR2 (YPR200C); inhibited by arsenite
   enzyme: cytoplasmic arsenate reductase [Chlamydomonas reinhardtii], encoded by Cre07.g352550.t1.1, Cre01.g024850.t1.2 (A8HQ36)
   enzyme: cytoplasmic arsenate reductase [Homo sapiens], encoded by GSTO1 (P78417)
3. H+ [out] + arsenous acid => H+ + arsenous acid [out] (RXN-22385)
   enzyme: silicon efflux transporter LSI2, gene not recorded
   follows step 4
4. arsenous acid [out] <=> arsenous acid (TRANS-RXN0-551)
   enzyme: GLUT1 glucose transporter, gene not recorded
   follows step 2
5. arsenous acid + phytochelatin 3 => arsenic-phytochelatin 3 + 3 H2O (RXN-22340; spontaneous)
   follows step 3, 2
6. ATP + arsenic-phytochelatin 3 + H2O => ADP + arsenic-phytochelatin 3 [out] + phosphate + H+ (EC 7.6.2.3; RXN-22341)
   enzyme: arsenite triglutathione transporter, gene not recorded

Genes (6): pitB, pitA, ACR2, Cre07.g352550.t1, GSTO1, Cre01.g024850.t1.2
